Target: gL+UBC
Organism: Homo sapiens
Identifier: complex of P03212_P0CG48

Regulation collected from pathway and interaction resources:
ADRM1+PSMA1+PSMA2+PSMA3+PSMA4+PSMA5+PSMA6+PSMA7+PSMB1+PSMB2+PSMB3+PSMB4+PSMB5+PSMB6+PSMB7+PSMC1+PSMC2+PSMC3+PSMC4+PSMC5+PSMC6+PSMD1+PSMD11+PSMD12+PSMD13+PSMD14+PSMD2+PSMD3+PSMD4+PSMD6+PSMD7+PSMD8+SEM1 complex inhibits gL+UBC [SIGNOR; PMID 15571818]